Possible Homo sapiens genes, matched automatically to the figure's text: TH, IL6, CCR2, CCR5, CD86

Caption: Neddylation inactivation by MLN4924 treatment or genetic deletion is involved in multiple regulatory responses within immune cells. Red, enhanced biological process by repressing neddylation modification; Blue, impaired biological process
Paper: The pivotal roles of neddylation pathway in immunoregulation. Yun Lu, et al. Immun Inflamm Dis. 2020 Dec;8(4):782-792. PMC7654410, F1
Pathway figure: Neddylation inactivation by MLN4924 treatment or genetic deletion is involved in multiple regulatory responses within immune cells
